OPC 4392
Type: synthetic organic

Targets:
5-HT6 receptor [Htr6] (agonist, full agonist; pKi 6.2; rat; PMID 10327430)
5-HT7 receptor [Htr7] (agonist, full agonist; pKi 7.7; rat; PMID 10327430)